A KEGG ortholog group

## Functional classification
- KEGG Orthology (KO) > Brite Hierarchies > Protein families: genetic information processing > Transcription factors
- Transcription factors > Prokaryotic type > Other transcription factors > Others

Name of this ortholog: PucR family transcriptional regulator, proline-responsive transcriptional activator
KEGG ortholog K23253
Symbol: putR

## Genes in model organisms
- Bacillus subtilis subsp. subtilis 168: ycgP

## Cross-references
- COG: COG2508

## References
- Moses S et al. Proline utilization by Bacillus subtilis: uptake and catabolism. J Bacteriol 194:745-58 (2012) doi:10.1128/JB.06380-11
